SYN2: pathway-derived functional interactions
Reactome functional interaction network. Organism: Homo sapiens.

SYN2 is acted on by [expression control] EGR1, ETV4, TFAP2A.